Wnt signaling pathway pathway(red, up-regulated)
Driver pattern identification over the gene co-expression of drug response in ovarian cancer by integrating high throughput genomics data. Xinguo Lu, et al. Sci Rep. 2017;7:16188. PMC5700962, Figure 13

Wnt signaling pathway pathway(red, up-regulated). MYC and TBL1XR1 are enriched in this pathway.

Automatic matches of the figure's words to Homo sapiens gene names (unchecked): NLK, APC, SMAD4, SMAD3, BAMBI, SOST, SIAH1, SKP1, CUL1, RHOA, ROCK2, INVS
